MPZL1 (Homo sapiens): relations recorded in PhosphoSitePlus

MPZL1 has its phosphorylation controlled by SRC [PMID 11751924, 17016520, 18083107, 18180459, 18578522, 18669648 and 46 more].